Protein: Mfn1 (mitofusin 1)
Organism: Rattus norvegicus
Source: PhosphoSitePlus regulatory sites
Protein type: EC 3.6.5.-; Hydrolase; Membrane protein, integral; Membrane protein, multi-pass; Mitochondrial
UniProt: Q8R4Z9

Modified sites with a known effect (2):
- S86 phosphorylation: AFFGRTSsGKSSVIN | domain Dynamin_N | function: enzymatic activity, inhibited | process: apoptosis, induced | PMID 30659190
- T562 phosphorylation: VPRSLAStPTAPSNP | function: molecular association, regulation | process: apoptosis, induced | protein binding: BAK1 (induced); MFN1 (disrupted) | note: inhibits its own oligomerization; modulate mitochondrail shape | PMID 25801171
